A KEGG ortholog group

[Reactions catalysed]
- Cyclohexa-1,5-diene-1-carbonyl-CoA + H2O <=> 6-Hydroxycyclohex-1-ene-1-carbonyl-CoA (R05597)

[Pathways]
- Benzoate degradation (map00362)
- Metabolic pathways (map01100)
- Microbial metabolism in diverse environments (map01120)
- Degradation of aromatic compounds (map01220)

[Modules]
- Benzoyl-CoA degradation, benzoyl-CoA => 3-hydroxypimeloyl-CoA (M00541)

[Functional classification]
- Enzymes > 4. Lyases > 4.2  Carbon-oxygen lyases > 4.2.1  Hydro-lyases > 4.2.1.100  this ortholog

The ortholog described above: cyclohexa-1,5-dienecarbonyl-CoA hydratase
KEGG ortholog K07537
Symbol: dch
EC: 4.2.1.100

[Cross-references]
- GO: 0018823

[References]
- Breese K et al. Genes coding for the benzoyl-CoA pathway of anaerobic aromatic metabolism in the bacterium Thauera aromatica. Eur J Biochem 256:148-54 (1998) PMID:9746358
